Ortholog: large subunit ribosomal protein LP3
KEGG ortholog K28397
Symbol: RP-LP3, RPP3

Pathways
  Ribosome (map03010)

Genes in model organisms
  Arabidopsis thaliana (thale cress): AT4G25890, AT5G57290
  Oryza sativa japonica (Japanese rice): 4325892, P0596H10.6
